Hexaminolevulinate hydrochloride (USAN)
KEGG drug D04436
Also called: Cysview (TN)

[Properties]
Formula: C11H21NO3. HCl
Exact mass: 251.1288
Mol weight: 251.75

[Efficacy]
Diagnostic aid (contrast medium, bladder), Photosensitizer

[Classification]
Anatomical Therapeutic Chemical (ATC) classification > V VARIOUS > V04 DIAGNOSTIC AGENTS > V04C OTHER DIAGNOSTIC AGENTS > V04CX Other diagnostic agents > V04CX06 Hexaminolevulinate

[Comment]
Diagnosis of bladder cancer
ATC code: V04CX06
Product: D04436<US>

[Cross-references]
CAS: 140898-91-5
PubChem: 47206306
LigandBox: D04436
